Organism: Homo sapiens
Source: CORUM
Purification: affinity chromatography technology
Reference: PMID 11239445

Subunits (3):
- HCST (hematopoietic cell signal transducer): Hematopoietic cell signal transducer
- KLRK1 (killer cell lectin like receptor K1): NKG2-D type II integral membrane protein
- ULBP1 (UL16 binding protein 1): UL16-binding protein 1

Complex: ULBP1-KLRK1-HCST complex
The ULBPs and the MICs share the property of binding to the NKG2D/DAP10 receptor and provide a positive signal for NK cell activation and cytotoxicity that can override the negative signal mediated by MHC class I/KIR engagement.
Functions: immune response
